Organism: Arabidopsis thaliana
Source: PlantGSEA

Genes (113):
ASG4, ASG5, AT1G01240, AT1G01990, AT1G03457, AT1G10660, AT1G10740, AT1G18460, AT1G19680, AT1G33050, AT1G34320, AT1G54860, AT1G54870, AT1G68110, AT1G69160, AT1G72820, AT1G75180, AT1G78460, AT2G01440, AT2G05160, AT2G05540, AT2G14910, AT2G33830, AT2G41550, AT2G41870,
AT3G14595, AT3G17520, AT3G23080, AT3G26100, AT3G43220, AT3G45260, AT3G49810, AT3G54500, AT3G60300, AT4G13030, AT4G14720, AT4G15430, AT4G23050, AT4G25170, AT4G30600, AT4G36600, AT4G37250, AT4G37550, AT5G11700, AT5G23240, AT5G26270, AT5G44520, AT5G45310, AT5G47310, AT5G52070,
AT5G55600, AT5G59080, AT5G59130, ATCTH, ATH13, AtLEA4-1, BETA-OHASE 2, BT2, BZIP9, CCA1, CIPK20, CLA1, COL2, CP5, CPD, CRK22, CRY1, CYP71B2, DI19, DRB3, EML1, ENP, ETP1, FLC, GA3,
GBSS1, GTL1, HIS1-3, HKL1, INT1, LEA18, LHCB2.3, LHY, LNG2, LON2, MYB3, MYB59, MYBL2, NUDT8, OZF2, P1R1, PERK14, PYL7, RAV2, RGLG4, RVE1, RVE8, SAC9, SEN1, SFP2,
SIGA, SNL4, SR34, STY17, SYP23, TBL10, TLP2, TLP6, TOPP1, TPL, TT8, UBC28, UGT88A1

Down-regulated in elf3_23 (Table S2 PubmedID:19187043)

Set: STRASSER_ELF3_23_DN
Plants regulate their time to flowering by gathering information from the environment. Photoperiod and temperature are among the most important environmental variables. Sub-optimal, but not near-freezing, temperatures regulate flowering through the thermosensory pathway, which overlaps with the autonomous pathway. Here we show that ambient temperature regulates flowering by two genetically distinguishable pathways, one requiring TFL1 and another requiring ELF3. The delay in flowering time observed at lower temperatures was partially suppressed in single elf3 and tfl1 mutants, whereas double elf3 tfl1 mutants were insensitive to temperature. tfl1 mutations abolished the temperature response in cryptochrome mutants that are deficient in photoperiod perception, but not in phyB mutants, which have a constitutive photoperiodic response. In contrast to tfl1, elf3 mutations were able to suppress the temperature response in phyB mutants, but not in cryptochrome mutants. Gene expression profiles revealed that the tfl1 and elf3 effects are due to the activation of different sets of genes, and identified CCA1 and SOC1/AGL20 as being important cross-talk points. Finally, genome-wide gene expression analysis strongly suggests a general and complementary role for ELF3 and TFL1 in temperature signalling
Authors: Liming Lai and Xijin Ge
Collection: Literature
